Organism: Pseudothermotoga lettingae (strain ATCC BAA-301 / DSM 14385 / NBRC 107922 / TMO) (Thermotoga lettingae)

Sub-pathway: UDP from UMP (UMPK route)
Step 1 of 1: Uridylate kinase, gene pyrH (Tlet_0816), UniProt A8F5E8, EC 2.7.4.22
  UMP + ATP = UDP + ADP [RHEA:24400]
  Regulation: Inhibited by UTP.
  Location: Cytoplasm
  Function: Catalyzes the reversible phosphorylation of UMP to UDP.
  Evidence for the pathway: by sequence model

Pathway: CTP biosynthesis via de novo pathway (pyrimidine metabolism) in Pseudothermotoga lettingae (strain ATCC BAA-301 / DSM 14385 / NBRC 107922 / TMO) (Thermotoga lettingae).
